EC 4.6.1.24: ribonuclease T1 (BRENDA) (part 1 of 3)
Reaction: [RNA] containing guanosine + H2O = an [RNA fragment]-3'-guanosine-3'-phosphate + a 5'-hydroxy-ribonucleotide-3'-[RNA fragment]
Class: Lyases > Phosphorus-oxygen lyases > Phosphorus-oxygen lyases (only sub-subclass identified to date)
Synonyms: More, Ribonuclease N1, Ribonuclease N3, Ribonuclease U1, Ribonuclease F1, Guanyloribonuclease, Nuclease, guanyloribo-, Aspergillus oryzae ribonuclease, RNase N1, EC 2.7.7.26, RNase N2, EC 3.1.4.8, Ribonuclease Ch, Ribonuclease PP1, RNase T1, Nuclease, ribo-, Aspergillus oryzae, RNase G, Guanyl-specific RNase, RNase Sa, Binase, Ribonuclease C2, RNase F1, Ribonuclease SA, Ribonuclease guaninenucleotido-2'-transferase (cyclizing), RNase Ms, ribonuclease, RNase A, ribonuclease A, RNase Fl1, RNase Fl2, RNase Pb1, RNase Pc, RNase Po1, RNase Sa3, RNase St, RNase Th1, RNase U1, guanylate endoribonuclease, Gln25-RNase T1, barnase, ribonuclease Sa2, RNase Sa2, RNase T1-R2, RNase T1 RV, RNase E/G, ribonuclease NT, ribonuclease T1, ribonuclease Pb2, RNase Pb2, MycRne, RNase NT, ribonuclease E/G, Slr1129, ribonuclease G, guanyl-preferring RNase, RNase He1, RNase Pol
KEGG pathways: Purine metabolism

Protein in Aspergillus oryzae: studied in [Uchida 1971, Takahashi 1982, Pace 1987, Jervis 1974, Fields 1971, Oobatake 1979a, Oobatake 1979b, Tamaoki 1978, Ruterjans 1971, Takahashi 1966, Ito 1977, Koepke 1989, Pace 1988, Walz 1990, Thomson 1989, Kiefhaber 1990, Pace 1990, Lee 1971, Jo Chitester 2002, Kumar 2001, Korn 2000, Nonaka 2000, Loverix 2000, Deswarte 2001, Huyghues-Despointes 2003]; studied in [Shaw 2001, Yakovlev 2003, Hatano 2003, Stuhalla 2004, Unno 2005, Yakovlev 2007, Kim 1990, Yoshida 2006, Dubey 2011, Beauchamp 2010, Chao 2014, Takahashi 2013, Loverix 1998]; 2 forms: T1-A, T1-B [Kanaya 1981]; rntA (P00651) [De Vos 2001, Czaja 2005, Czaja 2004, Gu 2006, Moors 2009, Herbert 2018, Chao 2015, Gerashchenko 2017]
Reaction and mechanism in Aspergillus oryzae: [RNA] containing guanosine + H2O = an [RNA fragment]-3'-guanosine-3'-phosphate + a 5'-hydroxy-ribonucleotide-3'-[RNA fragment] (mechanism) [Uchida 1971, Ruterjans 1971]; [RNA] containing guanosine + H2O = an [RNA fragment]-3'-guanosine-3'-phosphate + a 5'-hydroxy-ribonucleotide-3'-[RNA fragment] (the conjugate base of the gamma-carboxyl group of Clu46 is required for tight binding of guanine and hypoxanthine moieties at the primary recognition site of the enzyme) [Jo Chitester 2002]; [RNA] containing guanosine + H2O = an [RNA fragment]-3'-guanosine-3'-phosphate + a 5'-hydroxy-ribonucleotide-3'-[RNA fragment] (small single-domain protein of 104 amino acid residues that cleaves single-stranded RNA specifically at the 3'-side of guanine residues in a two-step mechanism) [Korn 2000]; [RNA] containing guanosine + H2O = an [RNA fragment]-3'-guanosine-3'-phosphate + a 5'-hydroxy-ribonucleotide-3'-[RNA fragment] (the enzyme is composed of 104 amino acid residues and it cleaves single-stranded RNA specifically after guanosine residues to produce mono or oligo-ribonucleotides with terminal 3'-phosphate) [Nonaka 2000]; [RNA] containing guanosine + H2O = an [RNA fragment]-3'-guanosine-3'-phosphate + a 5'-hydroxy-ribonucleotide-3'-[RNA fragment] (the reaction is a transphosphorylation yielding a 2',3'-cyclophosphate. This cyclic intermediate is hydrolyzed by a water molecule to a 3'-phosphate in a separate step which is the reversal of the transphosphorylation. The transphosphorylation consists of a nucleophilic in-line inversion displacement at the phosphorous atom of the 5'-leaving group by the entering 2'-oxygen. Tyr38, His40, Glu58, His92 and Phe100 are involved in the catalysis of RNA degradation. During cyclization, Glu58 and His92 serve as the catalytic base and acid, respectively) [Loverix 2000]; [RNA] containing guanosine + H2O = an [RNA fragment]-3'-guanosine-3'-phosphate + a 5'-hydroxy-ribonucleotide-3'-[RNA fragment] (the side chain carboxyl of Glu54 accepts a proton from the ribose 2'OH group and the protonated imidazole ring of His85 donates a proton to the leaving 5'O group. The positively charged side chain of Arg65 is to promote the formation of a negatively charged, pentacovalent intermediate state of the phosphate group) [Yakovlev 2003]
Natural substrates and products in Aspergillus oryzae: RNA + H2O -> ? (two-stage endonucleolytic cleavage to 3'-phosphomononucleotides and 3'-phosphooligonucleotides ending in Gp with 2,3'-cyclic phosphate intermediates) [Uchida 1971, Takahashi 1982, Pace 1987, Jervis 1974, Fields 1971, Kanaya 1981, Oobatake 1979a]
Substrates and products in Aspergillus oryzae: GpA + H2O -> guanosine 3'-phosphate + adenosine [Uchida 1971, Takahashi 1982]; GpG + H2O -> guanosine 3'-phosphate + guanosine [Uchida 1971, Takahashi 1982]; guanosine 2',3'-cyclic phosphate + H2O -> guanosine-3'-phosphate [Uchida 1971, Takahashi 1982]; synthesis of guanylylnucleosides, oligoguanylate, guanosine-containing oligonucleotides with (3'-5')phosphodiester bonds, synthetic reaction can lead to the formation of unnatural (2'-5')-phosphodiester bonds, not: DNA, L-guanosine 2',3'-cyclic phosphate, L-inosine 2',3'-cyclic phosphate [Uchida 1971]; RNA + H2O -> Hydrolyzed RNA (essential requirements: keto group at 6 position, trivalent nitrogen at 7 position of purine base; product: 3'-phosphomononucleotides and 3'-phosphooligonucleotides ending in Gp) [Uchida 1971, Takahashi 1982]; RNA + H2O -> Hydrolyzed RNA (first step (r): cleavage of internucleotide bonds between 3'-guanylic acid groups and the 5'-hydroxyl groups of the adjacent nucleotides with the intermediary formation of guanosine 2',3'-cyclic phosphate, second step (ir): hydrolysis of cyclic phosphate to produce 3'-guanylate; product: 3'-phosphomononucleotides and 3'-phosphooligonucleotides ending in Gp) [Uchida 1971, Takahashi 1982]; RNA + H2O -> Hydrolyzed RNA (specificity; product: 3'-phosphomononucleotides and 3'-phosphooligonucleotides ending in Gp) [Uchida 1971, Takahashi 1982]; RNA + H2O -> Hydrolyzed RNA (product: 3'-phosphomononucleotides and 3'-phosphooligonucleotides ending in Gp) [Pace 1987, Jervis 1974, Fields 1971, Kanaya 1981, Oobatake 1979a, Oobatake 1979b, Tamaoki 1978, Ruterjans 1971, Takahashi 1966, Ito 1977, Koepke 1989, Pace 1988, Walz 1990, Thomson 1989, Kiefhaber 1990, Pace 1990, Lee 1971]; guanosine-2',3'-cyclic phosphate + H2O -> guanosine 3'-phosphate (hydrolysis) [Jo Chitester 2002]; guanylyl-3',5'-cytidine -> guanosine-2',3'-cyclic phosphate + cytidine (Transphosphorylation reaction) [Jo Chitester 2002]; polyinosinic acid + H2O -> ? (polyI) [Jo Chitester 2002, Shaw 2001, Yakovlev 2003]; adenylyl-3',5'-cytidine -> adenosine-2',3'-cyclic phosphate + cytidine (ApC) [Kumar 2001]; ApC + H2O -> adenosine 3'-phosphate + cytidine [Kumar 2001]; GpC + H2O -> guanosine 3'-phosphate + cytidine [Kumar 2001]; guanylyl-3',5'-cytidine + H2O -> guanosine 3'-phosphate + cytidine (GpC) [Kumar 2001]; RNA + H2O -> Hydrolyzed RNA [Kumar 2001, Stuhalla 2004]; heteroduplex of ribooligonucleotides are substrates for the enzyme [Korn 2000]; GpU + H2O -> guanosine 3'-phosphate + uridine (hydrolysis) [Loverix 2000]
Substrates and products in Aspergillus oryzae: guanylyl-3',5'-uridine -> guanosine-2',3'-cyclic phosphate + uridine (Transphosphorylation reaction with GpU or the diastereomers resulting from thio-substitution of a nonbridging oxygen of GpU, RpGp(S)U and SpGp(S)U as substrates. SpGp(S)U is a very poor substrate for wild type enzyme) [Loverix 2000]; GpU + H2O -> guanosine 3'-phosphate + uridine [Yakovlev 2003]; guanylyl-3',5'-uridine + H2O -> guanosine 3'-phosphate + uridine (GpU) [Yakovlev 2003]; adenylyl-3',5'-cytidine + H2O -> adenosine 3'-phosphate + cytidine (kcat/Km(GpC)/kcat/Km(ApC) is 284000 for wild-type enzyme, and 39 for mutant enzyme K41E/Y42F/N43R/Y45W/E46N/W59Y (RNase T1-R2) and mutant enzyme K41E/Y42F/N43R/Y45W/E46N (RNase RV)) [Czaja 2005]; guanylyl-3',5'-cytidine + H2O -> ? (kcat/Km(GpC)/kcat/Km(ApC) is 284000 for wild-type enzyme, and 39 for mutant enzyme K41E/Y42F/N43R/Y45W/E46N/W59Y (RNase T1-R2) and mutant enzyme K41E/Y42F/N43R/Y45W/E46N (RNase RV)) [Czaja 2005]; adenylyl-3',5'-cytidine + H2O -> adenosine 3'-phosphate + cytidine (kcat/Km(GpC)/kcat/Km(ApC) is 284000 for wild-type enzyme, 195 for mutant enzyme E46N and 137 for mutant enzyme E46N/Y45W) [Stuhalla 2004]; guanylyl-3',5'-cytidine + H2O -> ? (kcat/Km(GpC)/kcat/Km(ApC) is 284000 for wild-type enzyme, 195 for mutant enzyme E46N and 137 for mutant enzyme E46N/Y45W) [Stuhalla 2004]; RNA + H2O -> ? (identification of RNase T1 cleavage fragments of Bacillus megaterium ribosomal 5S RNA) [Kim 1990]; the backbone dynamics of RNase T1, complexed with the productive substrate exo-cGPS isomer, in comparison to the RNase T1, complexed with the nonproductive substrate 3'GMP, is analyzed [Yoshida 2006]; GpC + H2O -> ? (enzyme-catalyzed hydrolysis of GpC) [Beauchamp 2010]; the enzyme cleaves single-stranded RNA by catalyzing the hydrolysis of phosphodiester bonds specifically at the 3'-side of guanosine nucleotides [Chao 2014]; the enzyme hydrolyzes specifically the 3'-phosphodiester bond of guanylic acid in RNA, mechanism of interaction of RNase T1 with its substrates, overview. His40 and His92 are deduced to be involved in the active site, overview. Carboxymethylated-RNase T1 possesses almost the same binding ability toward guanosine as intact RNase T1, whereas the binding ability toward 2' or 3'-guanylic acid is considerably lowered by carboxymethylation of Glu58 [Takahashi 2013]; single-stranded RNA + H2O -> ? (the enzyme specifically hydrolyzes single-stranded RNA at G sites. RNase T1 does not recognize sites containing 8-oxo-7,8-dihydroguanosine) [Herbert 2018]
Substrates and products in Aspergillus oryzae: [RNA] containing guanosine + H2O -> an [RNA fragment]-3'-guanosine-3'-phosphate + a 5'-hydroxy-ribonucleotide-3'-[RNA fragment] (energetics of ribonuclease catalysis) [Loverix 1998]
Metals and ions in Aspergillus oryzae: Ca2+ (the enzyme has six binding sites for the cation) [Deswarte 2001]; Sr2+ (the enzyme contains a divalent ion-binding site involving Asp49, with preference for this cation. The ion binding at this site stabilizes the protein) [Deswarte 2001]; H+ (the cation produces two different tautomers of the histidine residues His53 and His85) [Huyghues-Despointes 2003]
Inhibitors (-) in Aspergillus oryzae: Ag+ [Uchida 1971]; Cu2+ [Uchida 1971, Takahashi 1982, Takahashi 2013]; Fe2+ [Uchida 1971]; Glyoxal [Uchida 1971]; Hg2+ [Uchida 1971]; iodoacetate [Uchida 1971, Takahashi 1982, Takahashi 1966]; Mg2+ [Uchida 1971]; Mn2+ [Uchida 1971]; Mononucleotides (e.g. 2'-GMP, 3'-GMP, 5'-GMP, 3'-CMP, 2'(3')-UMP) [Uchida 1971]; fairly resistant to proteases, e.g. carboxypeptidase A, leucine aminopeptidase, trypsin, chymotrypsin [Uchida 1971]; Na2S [Uchida 1971]; Phenylglyoxal [Uchida 1971]; substrate analogs [Uchida 1971]; Zn2+ [Uchida 1971, Takahashi 1982, Takahashi 1966, Takahashi 2013]; Tosylglycolate (protection by substrate analogs) [Takahashi 1982]; Ozone (loss of activity at pH 7.5, at pH 4.75 the enzyme retains a decreased but distinct enzyme activity towards RNA without alteration of substrate specificity) [Tamaoki 1978]; Acetic anhydride [Takahashi 1966]; Bromoacetic acid [Takahashi 1966]; histidine [Takahashi 1966]; Guanylyl-2',5'-guanosine [Koepke 1989]; chitosan [Yakovlev 2007]; 2'-guanylic acid (substrate analogue) [Takahashi 2013]; 3'-guanylic acid (substrate analogue) [Takahashi 2013]; citrate [Takahashi 2013]; iodoacetamide (iodoacetamide, but not iodoacetate, reacts with these His residues at pH 8.0, but not at pH 5.5) [Takahashi 2013]; iodoacetate (reaction of iodoacetate with the gamma-carboxyl group of Glu58 in RNase T1. The iodoacetate reaction is inhibited by substrate analogues 2- or 3-guanylic acid, by phosphate or citrate ions, and by Zn2+ or Cu2+) [Takahashi 2013]; carboxymethylated-RNase T1 possesses almost the same binding ability toward guanosine as intact RNase T1, whereas the binding ability toward 2' or 3'-guanylic acid is considerably lowered by carboxymethylation of Glu58 [Takahashi 2013]; Phenylglyoxal (inactivates the enzyme by specific reaction with Arg77 at the active site) [Takahashi 2013]; phosphate [Takahashi 2013]
Ki in Aspergillus oryzae: 0.00012 mM for chitosan (poly(I) substrate, measurement is performed in 10 mM Tris, pH 7.0, containing 0.14 M NaCl and 0.1 mM EDTA) [Yakovlev 2007]
KM in Aspergillus oryzae: pH-dependence of Km [Uchida 1971]; 0.0238 mM for GpU [Uchida 1971]; 0.0268 mM for GpA [Uchida 1971]; 0.0291 mM for GpG [Uchida 1971]; 0.9445 mM for GpC [Uchida 1971]; 1530 mM for polyinosinic acid (pH 6.0, 25ºC, wild type enzyme) [Jo Chitester 2002]; 1670 mM for guanosine-2',3'-cyclic monophosphate (pH 6.0, 25ºC, wild type enzyme) [Jo Chitester 2002]; 1730 mM for guanosine-2',3'-cyclic monophosphate (pH 6.0, 25ºC, K41M mutant) [Jo Chitester 2002]; 2010 mM for guanosine-2',3'-cyclic monophosphate (pH 6.0, 25ºC, K41T mutant) [Jo Chitester 2002]; 3040 mM for polyinosinic acid (pH 6.0, 25ºC, K41M mutant) [Jo Chitester 2002]; 3060 mM for polyinosinic acid (pH 6.0, 25ºC, K41T mutant) [Jo Chitester 2002]; 0.052 mM for adenylyl-3',5'-cytidine (pH 6.0, 25ÂșC, N43H mutant) [Kumar 2001]; 0.0581 mM for guanylyl-3',5'-cytidine (pH 6.0, 25ÂșC, N43G mutant) [Kumar 2001]; 0.0757 mM for guanylyl-3',5'-cytidine (pH 6.0, 25ÂșC, Q46_P47insQ mutant) [Kumar 2001]; 0.0758 mM for guanylyl-3',5'-cytidine (pH 6.0, 25ÂșC, N43I mutant) [Kumar 2001]; 0.0772 mM for guanylyl-3',5'-cytidine (pH 6.0, 25ÂșC, N43T mutant) [Kumar 2001]; 0.081 mM for adenylyl-3',5'-cytidine (pH 6.0, 25ÂșC, N43Q/N44G mutant) [Kumar 2001]; 0.092 mM for adenylyl-3',5'-cytidine (pH 6.0, 25ÂșC, N43T mutant) [Kumar 2001]; 0.135 mM for guanylyl-3',5'-cytidine (pH 6.0, 25ÂșC, wild-type enzyme) [Kumar 2001]; 0.156 mM for guanylyl-3',5'-cytidine (pH 6.0, 25ÂșC, N44H mutant) [Kumar 2001]; 0.17 mM for adenylyl-3',5'-cytidine (pH 6.0, 25ÂșC, Y45S mutant) [Kumar 2001]; 0.173 mM for guanylyl-3',5'-cytidine (pH 6.0, 25ÂșC, N43H mutant) [Kumar 2001]; 0.19 mM for adenylyl-3',5'-cytidine (pH 6.0, 25ÂșC, N44H mutant) [Kumar 2001]; 0.259 mM for guanylyl-3',5'-cytidine (pH 6.0, 25ÂșC, N43Y mutant) [Kumar 2001]; 0.321 mM for RNA (pH 7.5, 25ÂșC, wild-type enzyme) [Kumar 2001]; 0.361 mM for guanylyl-3',5'-cytidine (pH 6.0, 25ÂșC, Q46_Q47insP mutant) [Kumar 2001]; 0.433 mM for RNA (pH 7.5, 25ÂșC, Y45S) [Kumar 2001]; 0.44 mM for adenylyl-3',5'-cytidine (pH 6.0, 25ÂșC, wild-type enzyme) [Kumar 2001]; 0.506 mM for guanylyl-3',5'-cytidine (pH 6.0, 25ÂșC, Q46_P47insP mutant) [Kumar 2001]; 0.549 mM for guanylyl-3',5'-cytidine (pH 6.0, 25ÂșC, N43Q/N44G mutant) [Kumar 2001]; 0.606 mM for guanylyl-3',5'-cytidine (pH 6.0, 25ÂșC, Y45S mutant) [Kumar 2001]; 0.61 mM for adenylyl-3',5'-cytidine (pH 6.0, 25ÂșC, N43I mutant) [Kumar 2001]; 0.698 mM for RNA (pH 7.5, 25ÂșC, N43H) [Kumar 2001]; 0.73 mM for RNA (pH 7.5, 25ÂșC, N43G) [Kumar 2001]
KM in Aspergillus oryzae: 0.961 mM for RNA (pH 7.5, 25ÂșC, N43Y) [Kumar 2001]; 1.55 mM for RNA (pH 7.5, 25ÂșC, N43I) [Kumar 2001]; 2.64 mM for RNA (pH 7.5, 25ÂșC, N43T) [Kumar 2001]; 4 mM for adenylyl-3',5'-cytidine (pH 6.0, 25ÂșC, N43G mutant) [Kumar 2001]; 4.56 mM for RNA (pH 7.5, 25ÂșC, N43Q/N44G) [Kumar 2001]; 6.94 mM for RNA (pH 7.5, 25ÂșC, Q46PQ mutant) [Kumar 2001]; 19.6 mM for RNA (pH 7.5, 25ÂșC, N44H) [Kumar 2001]; 1470 mM for RNA (pH 7.5, 25ÂșC, Q46PP mutant) [Kumar 2001]; Kcat/Km values of 1000 mM-1 S-1, 0.458 mM-1 S-1, 7520 mM-1 S-1, and 8.65 mM-1 S-1 for wild type enzyme and Y38F, E58A, H92Q and F100A mutants, respectively, with GpU as substrate. Kcat/Km values of 11.3 mM-1 S-1, 15.1 mM-1 S-1, 0.153 mM-1 S-1, 27.4 mM-1 S-1, 0.117 mM-1 S-1, 1.38 mM-1 S-1 for wild type enzyme and Y38F, H40A, E58A, and F100A mutants, respectively, with SpGp(S)U as substrate. Kcat/Km values of 665 mM-1 S-1, 210 mM-1 S-1, 0.029 mM-1 S-1, 5.35 mM-1 S-1, 0.028 mM-1 S-1 and 0.508 mM-1 S-1 for wild type enzyme and Y38F, H40A, E58A, H92Q and F100A mutants, respectively, with RpGp(S)U as substrate [Loverix 2000]; 0.1 mM for polyinosinic acid (pH 7.06, 25ÂșC, 5K mutant) [Shaw 2001]; 0.1 mM for polyinosinic acid (pH 7.50, 25ÂșC, 5K mutant) [Shaw 2001]; 0.11 mM for polyinosinic acid (pH 8.10, 25ÂșC, 5K mutant) [Shaw 2001]; 0.13 mM for polyinosinic acid (pH 6.50, 25ÂșC, 5K mutant) [Shaw 2001]; 0.14 mM for polyinosinic acid (pH 6.50, 25ÂșC, 3K mutant) [Shaw 2001]; 0.14 mM for polyinosinic acid (pH 7.06, 25ÂșC, 3K mutant) [Shaw 2001]; 0.14 mM for polyinosinic acid (pH 8.50, 25ÂșC, 5K mutant) [Shaw 2001]; 0.15 mM for polyinosinic acid (pH 6.50, 25ÂșC, wild-type enzyme) [Shaw 2001]; 0.16 mM for polyinosinic acid (pH 6.05, 25ÂșC, wild-type enzyme) [Shaw 2001]; 0.18 mM for polyinosinic acid (pH 5.60, 25ÂșC, wild-type enzyme) [Shaw 2001]; 0.18 mM for polyinosinic acid (pH 6.00, 25ÂșC, 3K mutant) [Shaw 2001]; 0.19 mM for polyinosinic acid (pH 7.06, 25ÂșC, wild-type enzyme) [Shaw 2001]; 0.19 mM for polyinosinic acid (pH 7.48, 25ÂșC, 3K mutant) [Shaw 2001]; 0.2 mM for polyinosinic acid (pH 8.00, 25ÂșC, 3K mutant) [Shaw 2001]; 0.21 mM for polyinosinic acid (pH 5.05, 25ÂșC, wild-type enzyme) [Shaw 2001]; 0.23 mM for polyinosinic acid (pH 6.05, 25ÂșC, 5K mutant) [Shaw 2001]; 0.24 mM for polyinosinic acid (pH 4.47, 25ÂșC, wild-type enzyme) [Shaw 2001]; 0.24 mM for polyinosinic acid (pH 8.48, 25ÂșC, 3K mutant) [Shaw 2001]; 0.25 mM for polyinosinic acid (pH 4.02, 25ÂșC, wild-type enzyme) [Shaw 2001]
KM in Aspergillus oryzae: 0.26 mM for polyinosinic acid (pH 5.50, 25ÂșC, 3K mutant) [Shaw 2001]; 0.26 mM for polyinosinic acid (pH 7.50, 25ÂșC, wild-type enzyme) [Shaw 2001]; 0.29 mM for polyinosinic acid (pH 8.01, 25ÂșC, wild-type enzyme) [Shaw 2001]; 0.33 mM for polyinosinic acid (pH 5.00, 25ÂșC, 3K mutant) [Shaw 2001]; 0.34 mM for polyinosinic acid (pH 8.50, 25ÂșC, wild-type enzyme) [Shaw 2001]; 0.47 mM for polyinosinic acid (pH 5.60, 25ÂșC, 5K mutant) [Shaw 2001]; 0.57 mM for polyinosinic acid (pH 4.50, 25ÂșC, 3K mutant) [Shaw 2001]; 0.64 mM for polyinosinic acid (pH 5.04, 25ÂșC, 5K mutant) [Shaw 2001]; 0.75 mM for polyinosinic acid (pH 4.00, 25ÂșC, 3K mutant) [Shaw 2001]; 1.1 mM for polyinosinic acid (pH 4.47, 25ÂșC, 5K mutant) [Shaw 2001]; 1510 mM for polyinosinic acid (pH 6.5, 25ºC, wild-type enzyme) [Yakovlev 2003]; 1600 mM for polyinosinic acid (pH 6.5, 25ºC, E41K mutant) [Yakovlev 2003]; 1700 mM for polyinosinic acid (pH 6.5, 25ºC, E74K mutant) [Yakovlev 2003]; 2000 mM for polyinosinic acid (pH 6.5, 25ºC, R65A mutant) [Yakovlev 2003]; 2500 mM for polyinosinic acid (pH 6.5, 25ºC, Q38A mutant) [Yakovlev 2003]; 3100 mM for polyinosinic acid (pH 6.5, 25ºC, E54Q mutant) [Yakovlev 2003]; 5500 mM for guanylyl-3',5'-uridine (pH 6.5, 25ºC, wild-type enzyme) [Yakovlev 2003]; 5700 mM for guanylyl-3',5'-uridine (pH 6.5, 25ºC, E74K mutant) [Yakovlev 2003]; 10000 mM for guanylyl-3',5'-uridine (pH 6.5, 25ºC, E41K mutant) [Yakovlev 2003]; kcat/Km(GpC)/kcat/Km(ApC) is 284000 for wild-type enzyme, and 39 for mutant enzyne K41E/Y42F/N43R/Y45W/E46N/W59Y (RNase T1-R2) and mutant enzyme K41E/Y42F/N43R/Y45W/E46N (RNase RV) [Czaja 2005]; kcat/Km(GpC)/kcat/Km(ApC) is 284000 for wild-type enzyme, 195 for mutant enzyme E46N and 137 for mutant enzyme E46N/Y45W [Stuhalla 2004]
kcat in Aspergillus oryzae: 38 s-1 for GpU [Takahashi 1982]; 62 s-1 for GpG [Takahashi 1982]; 96 s-1 for GpA [Takahashi 1982]; 350 s-1 for GpC [Takahashi 1982]; kcat/Km(GpC)/kcat/Km(ApC) is 284000 for wild-type enzyme, and 39 for mutant enzyne K41E/Y42F/N43R/Y45W/E46N/W59Y (RNase T1-R2) and mutant enzyme K41E/Y42F/N43R/Y45W/E46N (RNase RV) [Czaja 2005]; kcat/Km(GpC)/kcat/Km(ApC) is 284000 for wild-type enzyme, 195 for mutant enzyme E46N and 137 for mutant enzyme E46N/Y45W [Stuhalla 2004]
Function in Aspergillus oryzae: analysis of cumulative permeation and skin deposition of negatively charged RNAse T1 using porcine ear skin. RNAse T1 permeation is dependent upon current density,while skin deposition is not. RNAse T1 retains structural integrity and enzymatic function postiontophoresis. RNAse T1 appears to be bound to the epidermis alone [Dubey 2011]; effects of water-water hydrogen bonding types upon the activity of the enzyme ribonuclease t1 through perturbation of the water hydrogen bonding distribution by using various salts, overview. Various salts differ in their ability to reduce the enzymatic activity of ribonuclease t1 correlated with the ability of each salt to promote high-angle hydrogen bonding in water. Increasing the population of high-angle hydrogen bonds among water molecules stabilizes the more compact, less active conformations of the enzyme [Beauchamp 2010]; Trp59 may play an important role in folding as well as in modulating the geometry of the RNase T1 active site. Trp59-water pairs appear to preferentially participate in a hydrogen bond network incorporating polar amino acid moieties on the protein surface and bulk waters, providing the structural dynamic features of the connecting loop region in RNase T1, molecular dynamic simulations, overview [Chao 2014]; fluorescence spectroscopy of wild type (containing a single tryptophan, Trp59), 7-azatryptophan ((7-aza)Trp59-), and 2,7-diazatryptophan ((2,7-aza)Trp59-) substituted RNase T1 to probe the water environment of Trp59 near the connecting loop region gives insight of the structure-water network relationship [Chao 2015]; physiological function (ribonuclease T1 preserves ribosomal integrity while thoroughly converting polysomes to monosomes) [Gerashchenko 2017]
Localisation in Aspergillus oryzae: extracellular [Takahashi 1982, Chao 2014, Takahashi 2013]; membrane [Nonaka 2000]; vacuole (in contrast to the wild-type strain in which the inactivated RNase T1-GFP fusion protein is localized at the vacuole only under cold stress or nitrogen starvation, the inactivated RNase T1-GFP fusion protein expressed in the rns4 mutant is localized at the ER and vacuole, both under normal growth conditions and upon ambient stress conditions) [Unno 2005]
Source tissue in Aspergillus oryzae: commercial preparation (Taka-diastase, commercial product of Aspergillus oryzae) [Uchida 1971, Takahashi 1982, Fields 1971, Kanaya 1981]; commercial preparation (Sazyme R powder) [Pace 1987]; commercial preparation [Dubey 2011, Beauchamp 2010]
Variants in Aspergillus oryzae: K41M (mutant with identical catalytic properties as the wild type enzyme with guanosine-2',3'-cyclic monophosphate as substrate, but less active with polyinosinic acid as substrate) [Jo Chitester 2002]; K41T (mutant with identical catalytic properties as the wild type enzyme with guanosine-2',3'-cyclic monophosphate as substrate, but less active with polyinosinic acid as substrate) [Jo Chitester 2002]; V16A considerably less stable than the wild-type enzyme [De Vos 2001]; V16C considerably less stable than the wild-type enzyme [De Vos 2001]; V16S considerably less stable than the wild-type enzyme [De Vos 2001]; V16T considerably less stable than the wild-type enzyme [De Vos 2001]; V78A considerably less stable than the wild-type enzyme [De Vos 2001]; V78C considerably less stable than the wild-type enzyme [De Vos 2001]; V78S considerably less stable than the wild-type enzyme [De Vos 2001]; V78T considerably less stable than the wild-type enzyme [De Vos 2001]; V89A considerably less stable than the wild-type enzyme [De Vos 2001]; V89C considerably less stable than the wild-type enzyme [De Vos 2001]; V89S considerably less stable than the wild-type enzyme [De Vos 2001]; V89T considerably less stable than the wild-type enzyme [De Vos 2001]; N43G (as active as the wild type enzyme) [Kumar 2001]; N43H (as active as the wild type enzyme) [Kumar 2001]; N43I (as active as the wild type enzyme) [Kumar 2001]; N43Q/N44G (less active than the wild type enzyme) [Kumar 2001]; N43T (as active as the wild type enzyme) [Kumar 2001]; N43Y (as active as the wild type enzyme) [Kumar 2001]; N44H (less active than the wild type enzyme) [Kumar 2001]; Q46_G47insL (mutant with a Leu insertion in 47, less active than the wild type enzyme) [Kumar 2001]; Q46_N47insQ (mutant with a Glu insertion in 47, less active than the wild type enzyme) [Kumar 2001]; Q46_P47insP (mutant with a Pro insertion in 47, less active than the wild type enzyme) [Kumar 2001]; Q46_P47insQ (mutant with a Glu insertion in 47, as active as the wild type enzyme) [Kumar 2001]; Q46_P47insY (mutant with a Tyr insertion in 47, less active than the wild type enzyme) [Kumar 2001]; Q46_Q47insP (mutant with a Pro insertion in 47, less active than the wild type enzyme) [Kumar 2001]; Q46_R47insR (mutant with an Arg insertion in 47, less active than the wild type enzyme) [Kumar 2001]; Q46_S47insG (mutant with a Gly insertion in 47, less active than the wild type enzyme) [Kumar 2001]; Q46_S47insS (mutant with a Ser insertion in 47, less active than the wild type enzyme) [Kumar 2001]
Variants in Aspergillus oryzae: Q46_T47insS (mutant with a Ser insertion in 47, less active than the wild type enzyme) [Kumar 2001]; Y45S (as active as the wild type enzyme) [Kumar 2001]; E58D (with dramatically decreased activity) [Nonaka 2000]; N44A (with dramatically decreased activity) [Nonaka 2000]; R77K (with dramatically decreased activity) [Nonaka 2000]; E58A (less active than the wild type enzyme) [Loverix 2000]; F100A (less active than the wild type enzyme) [Loverix 2000]; H40A (less active than the wild type enzyme) [Loverix 2000]; H92Q (less active than the wild type enzyme) [Loverix 2000]; Y38F (less active than the wild type enzyme) [Loverix 2000]; E41K/D17K (2K mutant) [Shaw 2001]; E41K/D17K/D1K (3K mutant) [Shaw 2001]; E41K/D17K/D1K/D25K (4K mutant) [Shaw 2001]; E41K/D17K/D1K/D25K/E74K (5K mutant) [Shaw 2001]; E41K (with almost the same activity as wild-type enzyme. Glu41 is not involved in substrate binding) [Yakovlev 2003]; E54Q (dramatically less active than the wild-type enzyme) [Yakovlev 2003]; E74K (less active than the wild-type enzyme due to a change in the orientation of the catalytic groups) [Yakovlev 2003]; H85Q (dramatically less active than the wild-type enzyme) [Yakovlev 2003]; Q38A (less active than the wild-type enzyme) [Yakovlev 2003]; R65A (dramatically less active than the wild-type enzyme) [Yakovlev 2003]; K41E/Y42F/N43R/Y45W/E46N/W59Y (RNase T1-R2 contains the additional mutation W59Y compared to RNase T1-RV variant. RNase T1-RV is a variant where the specificity is changed from guanine to purine, accompanied with a reduced activity. The additional mutation W59Y increases the activity in comparison to variant RV to 425%) [Czaja 2005]; E46N (mutant shows an improved ApC/GpC preference with a 1450fold increase in comparison to wild-type activity) [Stuhalla 2004]; Y45W/E46N (mutant shows an improved ApC/GpC preference with a 2100fold increase in comparison to wild-type activity) [Stuhalla 2004]; two extended replica-exchange molecular dynamics simulations on RNase T1, each with different histidine protonation states, corresponding to pH 6 and pH8. At high pH, the appearance of partially unfolded states is evident. This pH-induced destabilization originates from increased global repulsion as well as reduced local favorable electrostatic interactions and reduced H-bonding strength of His27, His40, and His92. At high pH, alternative tryptophan rotamers appear and are linked to a distorted environment of the tryptophan, which also acts as a separate source of ground-state heterogeneity [Moors 2009]

References:
[Uchida 1971] Uchida, T.; Egami, F. Microbial ribonucleases with special reference to RNases T1, T2, N1, and U2 (1971), The Enzymes, 3rd Ed. (Boyer, P. D. , ed. ), 4, 205-250.
[Takahashi 1982] Takahashi, K.; Moore, S. Ribonuclease T1 (1982), The Enzymes, 3rd Ed. (Boyer, P. D. , ed. ), 15, 435-468.
[Pace 1987] Pace, C.N.; Grimsley, G.R.; Barnett, B.J. Purification of ribonuclease T1 (1987), Anal. Biochem., 167, 418-422.
[Jervis 1974] Jervis, L.; Pettit, N.M. Purification of ribonuclease T1 on porous glass affinity adsorbents (1974), J. Chromatogr., 97, 33-38.
[Fields 1971] Fields, R.; Dixon, H.B.F.; Law, G.R.; Yui, C. Purification of ribonuclease T 1 by diethylaminoethylcellulose chromatography (1971), Biochem. J., 121, 591-596.
[Kanaya 1981] Kanaya, S.; Uchida, T. Purification of ribonuclease T1 by affinity chromatography (1981), J. Biochem., 89, 591-597.
[Oobatake 1979a] Oobatake, M.; Takahashi, S.; Ooi, T. Conformational stability of ribonuclease T1. I. Thermal denaturation and effects of salts (1979), J. Biochem., 86, 55-63.
[Oobatake 1979b] Oobatake, M.; Takahashi, S.; Ooi, T. Conformational stability of ribonuclease T1. II. Salt-induced renaturation (1979), J. Biochem., 86, 65-70.
[Tamaoki 1978] Tamaoki, H.; Sakiyama, F.; Narita, K. Chemical modification of ribonuclease T1 with ozone (1978), J. Biochem., 83, 771-781.
[Ruterjans 1971] Ruterjans, H.; Pongs, O. On the mechanism of action of ribonuclease T1. Nuclear magnetic resonance study on the active site (1971), Eur. J. Biochem., 18, 313-318.
[Takahashi 1966] Takahashi, K. The structure and function of ribonuclease T1. VII. Further investigations on amino acid composition and some other properties of ribonuclease T1 (1966), J. Biochem., 60, 239-245.
[Ito 1977] Ito, H.; Hagiwara, M.; Takahashi, K.; Ichikizaki, I. The structure and function of ribonuclease T1 XXIV. Preparation and properties of a stable water-insoluble polyacrylamide derivative of ribonuclease T1 (1977), J. Biochem., 82, 877-883.
[Koepke 1989] Koepke, J.; Maslowska, M.; Heinemann, U.; Saenger, W. Three-dimensional structure of ribonuclease T1 complexed with guanylyl-2,5-guanosine at 1.8 A resolution (1989), J. Mol. Biol., 206, 475-488.
[Pace 1988] Pace, C.N.; Grimsley, G.R. Ribonuclease T1 is stabilized by cation and anion binding (1988), Biochemistry, 27, 3242-3246.
[Walz 1990] Walz, F.G.; Kitareewan, S. Spermine stabilization of folded ribonuclease T1 (1990), J. Biol. Chem., 265, 7127-7137.
[Thomson 1989] Thomson, J.A.; Shirley, B.A.; Grimsley, G.R.; Pace, C.N. Conformational stability and mechanism of folding of ribonuclease T1 (1989), J. Biol. Chem., 264, 11614-11620.
[Kiefhaber 1990] Kiefhaber, T.; Quaas, R.; Hahn, U.; Schmid, F.X. Folding of ribonuclease T1. 1. Existence of multiple unfolded states created by proline isomerization (1990), Biochemistry, 29, 3053-3061.
[Pace 1990] Pace, C.N.; Laurents, D.V.; Thomson, J.A. pH Dependence of the urea and guanidine hydrochloride denaturation of ribonuclease A and ribonuclease T1 (1990), Biochemistry, 29, 2564-2572.
[Lee 1971] Lee, J.C. Preparation and properties of water-insoluble derivatives of ribonuclease T1 (1971), Biochim. Biophys. Acta, 235, 435-441.
[Jo Chitester 2002] Jo Chitester, B.; Walz, F.G., Jr. Kinetic studies of guanine recognition and a phosphate group subsite on ribonuclease T1 using substitution mutants at Glu46 and Lys41 (2002), Arch. Biochem. Biophys., 406, 73-77.
[De Vos 2001] De Vos, S.; Backmann, J.; Prevost, M.; Steyaert, J.; Loris, R. Hydrophobic core manipulations in ribonuclease T1 (2001), Biochemistry, 40, 10140-10149.
[Kumar 2001] Kumar, K.; Walz, F.G., Jr. Probing functional perfection in substructures of ribonuclease T1: double combinatorial random mutagenesis involving Asn43, Asn44, and Glu46 in the guanine binding loop (2001), Biochemistry, 40, 3748-3757.
[Korn 2000] Korn, K.; Wennmalm, S.; Foerster, H.H.; Hahn, U.; Rigler, R. Analysis of the RNase T1 mediated cleavage of an immobilized gapped heteroduplex via fluorescence correlation spectroscopy (2000), Biol. Chem., 381, 259-263.
[Nonaka 2000] Nonaka, G.; Ishikawa, T.; Liu, T.T.; Nakajima, H.; Kitamoto, K. Genetic analysis of growth inhibition of yeast cells caused by expression of Aspergillus oryzae RNase T1 (2000), Biosci. Biotechnol. Biochem., 64, 2152-2158.
[Loverix 2000] Loverix, S.; Winqvist, A.; Stromberg, R.; Steyaert, J. Mechanism of RNase T1: concerted triester-like phosphoryl transfer via a catalytic three-centered hydrogen bond (2000), Chem. Biol., 7, 651-658.
[Deswarte 2001] Deswarte, J.; De Vos, S.; Langhorst, U.; Steyaert, J.; Loris, R. The contribution of metal ions to the conformational stability of ribonuclease T1: crystal versus solution (2001), Eur. J. Biochem., 268, 3993-4000.
[Huyghues-Despointes 2003] Huyghues-Despointes, B.M.; Thurlkill, R.L.; Daily, M.D.; Schell, D.; Briggs, J.M.; Antosiewicz, J.M.; Pace, C.N.; Scholtz, J.M. pK values of histidine residues in ribonuclease Sa: effect of salt and net charge (2003), J. Mol. Biol., 325, 1093-1105.
[Shaw 2001] Shaw, K.L.; Grimsley, G.R.; Yakovlev, G.I.; Makarov, A.A.; Pace, C.N. The effect of net charge on the solubility, activity, and stability of ribonuclease Sa (2001), Protein Sci., 10, 1206-1215.
[Yakovlev 2003] Yakovlev, G.I.; Mitkevich, V.A.; Shaw, K.L.; Trevino, S.; Newsom, S.; Pace, C.N.; Makarov, A.A. Contribution of active site residues to the activity and thermal stability of ribonuclease Sa (2003), Protein Sci., 12, 2367-2373.
[Czaja 2005] Czaja, R.; Perbandt, M.; Betzel, C.; Hahn, U. Purine activity of RNase T1RV is further improved by substitution of Trp59 by tyrosine (2005), Biochem. Biophys. Res. Commun., 336, 882-889.
[Czaja 2004] Czaja, R.; Struhalla, M.; Hoschler, K.; Saenger, W.; Strater, N.; Hahn, U. RNase T1 variant RV cleaves single-stranded RNA after purines due to specific recognition by the Asn46 side chain amide (2004), Biochemistry, 43, 2854-2862.
[Hatano 2003] Hatano, K.; Kojima, M.; Suzuki, E.; Tanokura, M.; Takahashi, K. Determination of the NMR structure of Gln25-ribonuclease T1 (2003), Biol. Chem., 384, 1173-1183.
[Stuhalla 2004] Stuhalla, M.; Czaja, R.; Hahn, U. Addressing the chalange of changing the specificity of RNase T1 with rational and evolutionary approaches (2004), ChemBioChem, 5, 200-205.
[Unno 2005] Unno, K.; Juvvadi, P.R.; Nakajima, H.; Shirahige, K.; Kitamoto, K. Identification and characterization of rns4/vps32 mutation in the RNase T1 expression-sensitive strain of Saccharomyces cerevisiae: Evidence for altered ambient response resulting in transportation of the secretory protein to vacuoles (2005), FEMS Yeast Res., 5, 801-812.
[Yakovlev 2007] Yakovlev, G.I.; Mitkevich, V.A.; Struminskaya, N.K.; Varlamov, V.P.; Makarov, A.A. Low molecular weight chitosan is an efficient inhibitor of ribonucleases (2007), Biochem. Biophys. Res. Commun., 357, 584-588.
[Kim 1990] Kim, J.H.; Marshall, A.G. Identification and assignment of base pairs in four helical segments of Bacillus megaterium ribosomal 5S RNA and its ribonuclease T1 cleavage fragments by means of 500-MHz proton homonuclear Overhauser enhancements (1990), Biochemistry, 29, 632-640.
[Yoshida 2006] Yoshida, Y.; Tanaka, M.; Ohkuri, T.; Tanaka, Y.; Imoto, T.; Ueda, T. Analysis of internal motions of RNase T1 complexed with a productive substrate involving 15N NMR relaxation measurements (2006), J. Biochem., 140, 43-48.
[Gu 2006] Gu, J.; Wang, J.; Leszczynski, J. Molecular basis of the recognition process: hydrogen-bonding patterns in the guanine primary recognition site of ribonuclease T1 (2006), J. Phys. Chem. B, 110, 13590-13596.
[Moors 2009] Moors, S.L.; Jonckheer, A.; De Maeyer, M.; Engelborghs, Y.; Ceulemans, A. Tryptophan conformations associated with partial unfolding in ribonuclease T1 (2009), Biophys. J., 97, 1778-1786.
[Dubey 2011] Dubey, S.; Kalia, Y.N. Electrically-assisted delivery of an anionic protein across intact skin: cathodal iontophoresis of biologically active ribonuclease T1 (2011), J. Control. Release, 152, 356-362.
[Beauchamp 2010] Beauchamp, D.L.; Khajehpour, M. Probing the effect of water-water interactions on enzyme activity with salt gradients: a case-study using ribonuclease t1 (2010), J. Phys. Chem. B, 114, 16918-16928.
[Chao 2014] Chao, W.C.; Shen, J.Y.; Lu, J.F.; Wang, J.S.; Yang, H.C.; Wee, K.; Lin, L.J.; Kuo, Y.C.; Yang, C.H.; Weng, S.H.; Huang, H.C.; Chen, Y.H.; Chou, P.T. Probing water environment of Trp59 in ribonuclease T1: insight of the structure-water network relationship (2014), J. Phys. Chem. B, 119, 2157-2167.
[Takahashi 2013] Takahashi, K. Structure and function studies on enzymes with a catalytic carboxyl group(s): from ribonuclease T1 to carboxyl peptidases (2013), Proc. Jpn. Acad. Ser. B Phys. Biol. Sci., 89, 201-225.
[Herbert 2018] Herbert, C.; Dzowo, Y.K.; Urban, A.; Kiggins, C.N.; Resendiz, M.J.E. Reactivity and specificity of RNase T1, RNase A, and RNase H toward oligonucleotides of RNA containing 8-oxo-7,8-dihydroguanosine (2018), Biochemistry, 57, 2971-2983 .
[Chao 2015] Chao, W.; Shen, J.; Lu, J.; Wang, J.; Yang, H.; Wee, K.; Lin, L.; Kuo, Y.; Yang, C.; Weng, S.; Huang, H.; Chen, Y.; Chou, P. Probing water environment of trp59 in ribonuclease T1 insight of the structure-water network relationship (2015), J. Phys. Chem. B, 119, 2157-2167 .
[Gerashchenko 2017] Gerashchenko, M.V.; Gladyshev, V.N. Ribonuclease selection for ribosome profiling (2017), Nucleic Acids Res., 45, e6 .
[Loverix 1998] Loverix, S.; Laus, G.; Martins, J.C.; Wyns, L.; Steyaert, J. Reconsidering the energetics of ribonuclease catalysed RNA hydrolysis (1998), Eur. J. Biochem., 257, 286-290 .